trafficking protein particle complex subunit 12
KEGG ortholog K20309
Symbol: TRAPPC12

Diseases
* Early-onset progressive encephalopathy (H02472)

Functional classification
* KEGG Orthology (KO) > Brite Hierarchies > Protein families: genetic information processing > Membrane trafficking
* Membrane trafficking > Endosome - Golgi transport > Tethering complex > TRAPP complex II

Genes in model organisms
* Homo sapiens (human): TRAPPC12
* Mus musculus (house mouse): Trappc12
* Drosophila melanogaster (fruit fly): CG11396
* Caenorhabditis elegans (nematode): trpp-12
* Arabidopsis thaliana (thale cress): AT4G39820
* Rattus norvegicus (rat): Trappc12
* Danio rerio (zebrafish): trappc12
* Oryza sativa japonica (Japanese rice): 4329625

References
* Scrivens PJ et al. C4orf41 and TTC-15 are mammalian TRAPP components with a role at an early stage in ER-to-Golgi trafficking. Mol Biol Cell 22:2083-93 (2011) doi:10.1091/mbc.E10-11-0873
